# UDP-2-acetamido-4-(D-alanylamino)-2,4,6-trideoxy-alpha-D-glucopyranose
KEGG compound C22247
Also called: UDP-2-acetamido-4-(D-alanylamino)-2,4,6-trideoxy-alpha-D-glucose

Properties:
Formula: C20H33N5O16P2
Exact mass: 661.1398
Mol weight: 661.45

Reactions:
UDP-2-acetamido-4-amino-2,4,6-trideoxy-alpha-D-glucose + D-Alanine <=> UDP-2-acetamido-4-(D-alanylamino)-2,4,6-trideoxy-alpha-D-glucopyranose + H2O (R12557)
UDP-2-acetamido-4-(D-alanylamino)-2,4,6-trideoxy-alpha-D-glucopyranose <=> UDP-2-acetamido-4-(D-alanylamino)-2,4,6-trideoxy-alpha-D-mannopyranose (R12558, EC 5.1.3.-)

Pathways:
O-Antigen nucleotide sugar biosynthesis (map00541)
Metabolic pathways (map01100)
Biosynthesis of nucleotide sugars (map01250)

Modules:
CMP-Leg5Ac7Ala biosynthesis, UDP-GlcNAc => CMP-Leg5Ac7Ala (M01012)

Cross-references:
PubChem: 433774468
